MNXR166775: reaction in the MetaNetX namespace

Reaction: reduced [NADPH--hemoprotein reductase] (MNXM1090405) + linalool (MNXM1483) + O2 (MNXM735438) = oxidized [NADPH--hemoprotein reductase] (MNXM1090406) + (6E)-8-hydroxylinalool (MNXM1963) + H2O (WATER)
Not balanced or not checked.
Compounds:
- reduced [NADPH--hemoprotein reductase] (MNXM1090405; rheaG:11964)
- linalool (MNXM1483; chebi:17580), C10H18O, charge 0, SMILES C=CC(C)(O)CCC=C(C)C
- O2 (MNXM735438; chebi:15379), O2, charge 0, SMILES O=O
- oxidized [NADPH--hemoprotein reductase] (MNXM1090406; rheaG:11965)
- (6E)-8-hydroxylinalool (MNXM1963; chebi:15662), C10H18O2, charge 0, SMILES C=CC(C)(O)CC/C=C(\C)CO
- H2O (WATER; mnx:WATER), H2O, charge 0, SMILES [H]O[H]

The same reaction in each source database:
- Rhea 32503: linalool + reduced [NADPH--hemoprotein reductase] + O2 = (6E)-8-hydroxylinalool + oxidized [NADPH--hemoprotein reductase] + H2O + H(+)
